Organism: Lachnoclostridium phytofermentans (strain ATCC 700394 / DSM 18823 / ISDg) (Clostridium phytofermentans)

Member: Probable tRNA sulfurtransferase, gene thiI (Cphy_2301), UniProt A9KKT0, EC 2.8.1.4
  [ThiI sulfur-carrier protein]-S-sulfanyl-L-cysteine + a uridine in tRNA + 2 reduced [2Fe-2S]-[ferredoxin] + ATP + H(+) = [ThiI sulfur-carrier protein]-L-cysteine + a 4-thiouridine in tRNA + 2 oxidized [2Fe-2S]-[ferredoxin] + AMP + diphosphate [RHEA:24176]
  [ThiS sulfur-carrier protein]-C-terminal Gly-Gly-AMP + S-sulfanyl-L-cysteinyl-[cysteine desulfurase] + AH2 = [ThiS sulfur-carrier protein]-C-terminal-Gly-aminoethanethioate + L-cysteinyl-[cysteine desulfurase] + A + AMP + 2 H(+) [RHEA:43340]
  Location: Cytoplasm
  Function: Catalyzes the ATP-dependent transfer of a sulfur to tRNA to produce 4-thiouridine in position 8 of tRNAs, which functions as a near-UV photosensor. Also catalyzes the transfer of sulfur to the sulfur carrier protein ThiS, forming ThiS-thiocarboxylate. This is a step in the synthesis of thiazole, in the thiamine biosynthesis pathway. The sulfur is donated as persulfide by IscS.
  Evidence for the pathway: by sequence model

Pathway: thiamine diphosphate biosynthesis (cofactor biosynthesis) in Lachnoclostridium phytofermentans (strain ATCC 700394 / DSM 18823 / ISDg) (Clostridium phytofermentans).
